Target: SYT8
Organism: Homo sapiens
Identifier: Q8NBV8
Protein name: Synaptotagmin-8

Regulation collected from pathway and interaction resources:
1. AR (Androgen receptor) regulates transcription of SYT8 [HTRIdb; PMID 20610535]
2. CTCF (Transcriptional repressor CTCF) induces transcription of SYT8 [ENCODE-proximal, ExTRI, NTNU.Curated, PAZAR, DoRothEA confidence D; PMID 21336277]
3. HIF1A (Hypoxia-inducible factor 1-alpha) regulates transcription of SYT8 [HTRIdb; PMID 19828020]
4. TP73 (Tumor protein p73) regulates transcription of SYT8 [HTRIdb; PMID 21245298]

Intercellular roles and location: extracellular, intracellular, plasma membrane, transmembrane, transmembrane predicted